# PaaR regulon

Organism: Rhodococcus opacus B4
Source: RegPrecise 3
Regulator type: Transcription factor
Regulation mode: repressor
Size: 15 genes in 5 operons
Method: comparative genomics reconstruction; positions are relative to the first gene's start codon

Regulated operons:
Operon paaR
  Site: CTGAACCGAACCTTCGGTCGGC at -80 (score 4.6)
  paaR (ROP_23860): Transcriptional regulator of phenylacetic acid degradation, TetR family
Operon paaZ-ethD-paaI
  Sites: AATAACCGAATCTTCGGTCGGT at -127 (score 5.6); ACCGACCGAACGTACGGTGAAA at -32 (score 5.1)
  paaZ (ROP_25870): Aldehyde dehydrogenase (EC 1.2.1.3), PaaZ
  ethD (ROP_25880): Possible ethyl tert-butyl ether degradation protein EthD
  paaI (ROP_25890): Phenylacetic acid degradation protein PaaI, thioesterase
Operon paaA-paaB-paaC-paaD-paaE-paaK
  Site: ACCAACCGATCATTCGGTAATA at 23 (score 5)
  paaA (ROP_25820): Phenylacetate-CoA oxygenase, PaaA subunit
  paaB (ROP_25810): Phenylacetate-CoA oxygenase, PaaB subunit
  paaC (ROP_25800): Phenylacetate-CoA oxygenase, PaaC subunit
  paaD (ROP_25790): Phenylacetate-CoA oxygenase, PaaD subunit
  paaE (ROP_25780): Probable phenylacetic acid degradation NADH oxidoreductase paaE (EC 1.-.-.-)
  paaK (ROP_25770): Phenylacetate-coenzyme A ligase (EC 6.2.1.30)
Operon paaJ-paaF-paaH-paaG
  Sites: TTTCACCGTACGTTCGGTCGGT at -148 (score 5.1); ACCGACCGAAGATTCGGTTATT at -53 (score 5.3)
  paaJ (ROP_25860): Beta-ketoadipyl CoA thiolase (EC 2.3.1.-)
  paaF (ROP_25850): Enoyl-CoA hydratase (EC 4.2.1.17)
  paaH (ROP_25840): 3-hydroxybutyryl-CoA dehydrogenase (EC 1.1.1.157)
  paaG (ROP_25830): Enoyl-CoA hydratase (EC 4.2.1.17)
Operon paaT
  Sites: ACCAACCGAACGTACGGTTATA at -122 (score 5.5); CCTGACCGAACAATCGGTCGAG at -39 (score 5.4)
  paaT (ROP_17540): Predicted phylacetic acid transporter PaaT

Biological process: Phenylacetic acid degradation
Effector: Phenylacetyl-CoA
Regulator family: TetR
Regulator locus tag: ROP_23860
Regulog: PaaR - Actinobacteria
